Organism: Vibrio salmonicida LFI1238
Source: RegPrecise 3
Regulator type: RNA regulatory element
Size: 1 genes in 1 operons
Method: comparative genomics reconstruction; positions are relative to the first gene's start codon

Regulated operons:
Operon rpsO
  Element: GTAGTGGCTGAATCA... at -62 (score 92.4)
  rpsO (VSAL_I0601): SSU ribosomal protein S15p (S13e)

Regulon: S15 regulon
Biological process: Ribosome biogenesis
Regulator family: RF00114
Regulog: S15 - Vibrionales
